Octodecanoyl-ACP (cpd11573) in ModelSEED biochemistry

formula C29H55N2O8PRS, charge -2, mass 623.0

Formed in:
- NADPH + H+ + trans-Octodec-2-enoyl-ACP <=> NADP + Octodecanoyl-ACP (rxn05463, EC 1.3.1.0)
- NADH + H+ + trans-Octodec-2-enoyl-ACP <=> NAD + Octodecanoyl-ACP (rxn05464, EC 1.3.1.0)
- H2O [inside] + ATP [inside] + Octodecanoyl-ACP [outside] => ADP [inside] + Phosphate [inside] + H+ [inside] + Octodecanoyl-ACP [inside] (rxn05637)
Consumed in:
- CoA + H+ + Octodecanoyl-ACP <=> strcoa + ACP (rxn05459, EC 2.3.1.3)